Organism: Homo sapiens
Source: CORUM
Cell line: HeLa cells
Purification: coimmunoprecipitation
Reference: PMID 23166352

Subunits (3):
- LITAF (lipopolysaccharide induced TNF factor): Lipopolysaccharide-induced tumor necrosis factor-alpha factor
- HGS (hepatocyte growth factor-regulated tyrosine kinase substrate): Hepatocyte growth factor-regulated tyrosine kinase substrate
- STAM (signal transducing adaptor molecule): Signal transducing adapter molecule 1

Complex: SIMPLE-HRS-STAM1 complex
Synonyms: SIMPLE-HGS-STAM1 complex
Functions: early endosome; endosome to lysosome transport; ERK1 and ERK2 cascade
Disease: Mutations in SIMPLE (small integral membrane protein of lysosome/late endosome) cause Charcot-Marie-Tooth disease (CMT), type 1C. These loss of function mutations impair endosomal trafficking and lead to prolonged ERK1/2 signaling downstream of ErbB activation.
